Tetrahydrofolate interconversion in Xylella fastidiosa (strain M23)

Class: One-carbon metabolism

Member: Serine hydroxymethyltransferase, gene glyA (XfasM23_1851), UniProt B2I8R0, EC 2.1.2.1
  (6R)-5,10-methylene-5,6,7,8-tetrahydrofolate + glycine + H2O = (6S)-5,6,7,8-tetrahydrofolate + L-serine [RHEA:15481]
  Cofactors: pyridoxal 5'-phosphate
  Location: Cytoplasm
  Function: Catalyzes the reversible interconversion of serine and glycine with tetrahydrofolate (THF) serving as the one-carbon carrier. This reaction serves as the major source of one-carbon groups required for the biosynthesis of purines, thymidylate, methionine, and other important biomolecules. Also exhibits THF-independent aldolase activity toward beta-hydroxyamino acids, producing glycine and aldehydes, via a retro-aldol mechanism.
  Evidence for the pathway: by sequence model
